# PRMT3, protein arginine methyltransferase 3 (Homo sapiens)

Lipid-related gene in the LIPID MAPS Proteome Database (LMP003954). Gene ID 10196. UniProt O60678, Q8WUV3.

Synonyms: HRMT1L3
Alternate names: protein arginine N-methyltransferase 3; HMT1 hnRNP methyltransferase-like 3; heterogeneous nuclear ribonucleoprotein methyltransferase-like protein 3
Map Location: 11p15.1
EC Number: 2.1.1.-
Summary: This gene belongs to the protein arginine methyltransferase (PRMT) family. The encoded enzyme catalyzes the methylation of guanidino nitrogens of arginyl residues of proteins. The enzyme acts on 40S ribosomal protein S2 (rpS2), which is its major in-vivo substrate, and is involved in the proper maturation of the 80S ribosome. Alternative splicing results in multiple transcript variants. [provided by RefSeq, Aug 2013]
Enzyme Regulation: Inhibited by N-ethylmaleimide and high concentrations of zinc chloride.
Function: Methylates (mono and asymmetric dimethylation) the guanidino nitrogens of arginyl residues in some proteins.
Similarity: Belongs to the class I-like SAM-binding methyltransferase superfamily. Protein arginine N- methyltransferase family.
Similarity: Contains 1 C2H2-type zinc finger.
Similarity: Contains 1 SAM-dependent MTase PRMT-type domain.
Subcellular Location: Cytoplasm.
Subunit: Monomer or homodimer (By similarity). Interacts with EPB41L3; this inhibits methylation of target proteins. Interacts with the 40S ribosomal protein RPS2. {ECO
GO function: histone-arginine N-methyltransferase activity (IBA); metal ion binding (IEA); methyltransferase activity (IDA); modified amino acid binding (IEA); protein-arginine N-methyltransferase activity (NAS); protein-arginine omega-N asymmetric methyltransferase activity (IBA)
GO process: histone arginine methylation (IBA); negative regulation of protein ubiquitination (IDA); peptidyl-arginine methylation, to asymmetrical-dimethyl arginine (IBA); regulation of transcription, DNA-templated (IBA)
GO component: cytoplasm (NAS); cytosol (IBA); ribosome (IEA)
Domains: Protein arginine N-methyltransferase; Ribosomal L11 methyltransferase, PrmA; S-adenosyl-L-methionine-dependent methyltransferase; Zinc finger, C2H2; Zinc finger, C2H2-like